Text mining of the figure suggests these Homo sapiens genes: GLI1, GLI2, CTNNB1, CCND1, MTOR, HIF1A, SOX9, PGK1, LDHA, MMP2, MMP9, JAK1, IFNG, STAT3, SP1, IRF1

Caption: Overview of the mechanisms by which JMJD2D promotes CRC progression. Intestinal inflammation can trigger immune cells to release TNFα to upregulate JMJD2D in colorectal cells by activating NF-κB signaling. Highly expressed JMJD2D cooperates with Gli1/2 and β-catenin to promote the expression of various oncogenes, resulting in tumorigenesis. JMJD2D cooperates with c-Fos and SOX9to promote the expression of HIF1α and HIF1β, respectively. Subsequently, JMJD2D serves as a coactivator to promote the transcription of tumor glycolysis-related genes by elevating the HIF1α/β signaling. Again, JMJD2D cooperates with SP-1 to promote the expression of IFNGR1, which helps to maintain the signal that IFNγ triggers the upregulation of PD-L1 through the JAK-STAT3 pathway. Importantly, JMJD2D can cooperate with STAT3 and IRF1 to promote PD-L1 transcription. Subsequently, tumor cells antagonize the activation and effector functions of CD8+ T cells by activating PD-1/PD-L1 inhibitory signals through highly expressed PD-L1.
Paper: Histone Demethylase JMJD2D: A Novel Player in Colorectal and Hepatocellular Cancers. Qiang Chen, et al. Cancers (Basel). 2022 Jun;14(12):2841. PMC9221006, F3
Pathway figure: Histone Demethylase JMJD2D: A Novel Player in Colorectal and Hepatocellular Cancers
